MNXR168568: reaction in the MetaNetX namespace

Reaction: a 1-acyl-sn-glycero-3-phosphocholine + H2O = phosphocholine + a 1-acyl-sn-glycerol
Not balanced or not checked.
Compounds:
- a 1-acyl-sn-glycero-3-phosphocholine (MNXM1108002; chebi:58168), C9H19NO7P*, charge 0, SMILES [*]C(=O)OC[C@@H](O)COP(=O)([O-])OCC[N+](C)(C)C
- H2O (WATER; mnx:WATER), H2O, charge 0, SMILES [H]O[H]
- phosphocholine (MNXM229; chebi:295975), C5H13NO4P, charge -1, SMILES C[N+](C)(C)CCOP(=O)([O-])[O-]
- a 1-acyl-sn-glycerol (MNXM733606; chebi:64683), C4H7O4*, charge 0, SMILES [*]C(=O)OC[C@@H](O)CO

The same reaction in each source database:
- Rhea 44720: a 1-acyl-sn-glycero-3-phosphocholine + H2O = a 1-acyl-sn-glycerol + phosphocholine + H(+)
